superpathway of CMP-sialic acids biosynthesis

Organisms with evidence: Escherichia coli str. K-12 substr. MG1655, Rattus norvegicus, Salmonella enterica subsp. enterica serovar Typhimurium, Mus musculus, Homo sapiens, Escherichia coli K1, Neisseria meningitidis serogroup B, Nicotiana tabacum, Bacteroides thetaiotaomicron VPI-5482, Oncorhynchus mykiss, Aliivibrio salmonicida LFI1238
Source: MetaCyc
The source copy stores no step order; order and directions below are inferred from shared metabolites.

Identifier: PWY-6145
Pathway class: CMP-sugar Biosynthesis
Sub-pathways: CMP-N-acetylneuraminate biosynthesis I (eukaryotes); CMP-N-acetylneuraminate biosynthesis II (bacteria); CMP-2-keto-3-deoxy-D-glycero-D-galacto-nononate biosynthesis; CMP-N-acetyl-7-O-acetylneuraminate biosynthesis
Expected taxonomic range: Eukaryota; Bacteria
Key reactions: N-acetylneuraminate 9-phosphate synthase; N-acetylmannosamine kinase; UDP-N-acetylglucosamine 2-epimerase; cytidine 5'-monophosphate N-acetylneuraminate synthetase; N-acetylneuraminate synthase; UDP-N-acetylglucosamine 2-epimerase; 2-keto-3-deoxy-D-glycero-D-galacto-nononate-9-phosphate synthase; 7-O-acetyl-N-acetylneuraminate synthase

Steps:
1. N-acetyl-D-mannosamine + ATP => H+ + N-acetyl-D-mannosamine 6-phosphate + ADP (EC 2.7.1.60; NANK-RXN)
   enzyme: N-acetylmannosamine kinase [Escherichia coli], encoded by nanK (b3222); located in cytosol
   enzyme: N-acetylmannosamine kinase [Rattus norvegicus], encoded by Gne (O35826)
   enzyme: N-acetylmannosamine kinase [Salmonella enterica], encoded by nanK (STM3336); activated by Mg2+ (allosteric); located in cytosol
2. phosphoenolpyruvate + N-acetyl-D-mannosamine 6-phosphate + H2O => N-acetyl-β-neuraminate 9-phosphate + phosphate (EC 2.5.1.57; RXN-9988)
   enzyme: N-acetylneuraminate 9-phosphate synthase [Mus musculus], encoded by Nans (Q99J77); located in cytosol
   enzyme: N-acetylneuraminate 9-phosphate synthase [Homo sapiens], encoded by NANS (Q9NR45)
   enzyme: N-acetylneuraminate 9-phosphate synthase, gene not recorded (protein N-acetylneuraminate 9-phosphate synthase subunit); cofactors: Mg2+, Mn2+, Fe2+, Ni2+; inhibited by 5,5'-dithio-bis-2-nitrobenzoate, N-ethylmaleimide
3. N-acetyl-β-neuraminate 9-phosphate + H2O => N-acetyl-β-neuraminate + phosphate (EC 3.1.3.29; RXN-9989)
   enzyme: N-acetylneuraminate-9-phosphate phosphatase [Homo sapiens], encoded by NANP (Q8TBE9); cofactors: Mg2+; inhibited by Ca2+, vanadate, N-acetylneuraminate
   enzyme: N-acetylneuraminate-9-phosphate phosphatase [Rattus norvegicus], encoded by Nanp (Q5M969); cofactors: Mg2+; inhibited by vanadate, Ca2+, N-acetylneuraminate; located in cytosol
4. phosphoenolpyruvate + N-acetyl-D-mannosamine + H2O => N-acetyl-β-neuraminate + phosphate (EC 2.5.1.56; N-ACETYLNEURAMINATE-SYNTHASE-RXN)
   enzyme: N-acetylneuraminate synthase [Escherichia coli K1], encoded by neuB (Q46675); inhibited by Cu2+, Ag+, I2, Hg2+, hydroxylamine, semicarbazide, p-chloromercuribenzoate, N-bromosuccinimide
   enzyme: N-acetylneuraminate synthase [Neisseria meningitidis], encoded by siaC (Q7DDU0); cofactors: Mn2+
5. N-acetyl-β-neuraminate + CTP => CMP-N-acetyl-β-neuraminate + diphosphate (EC 2.7.7.43; RXN-9990)
   enzyme: cytidine 5'-monophosphate N-acetylneuraminate synthetase [Mus musculus], encoded by Cmas (Q99KK2)
   enzyme: cytidine 5'-monophosphate N-acetylneuraminate synthetase [Escherichia coli K1], encoded by neuA (P13266); cofactors: Mg2+, Mn2+; located in cytosol
   enzyme: cytidine 5'-monophosphate N-acetylneuraminate synthetase [Rattus norvegicus], encoded by Cmas (P69060); cofactors: Mg2+, Mn2+, Ca2+, Co2+; activated by L-dithiothreitol, 2-mercaptoethanol; inhibited by ammonium sulfate, ATP (competitive), GTP (competitive), Cu2+, Fe2+, UTP (competitive), dTTP (competitive), CMP (competitive), 5,5'-dithio-bis-2-nitrobenzoate, CDP (competitive), p-hydroxymercuribenzoate, CMP-N-acetyl-β-neuraminate, Hg2+, Zn2+, N-ethylmaleimide
   follows step 3
6. CMP-N-acetyl-β-neuraminate + 2 ferrocytochrome b5 + oxygen + 2 H+ => CMP-N-glycoloyl-β-neuraminate + 2 ferricytochrome b5 + H2O (EC 1.14.18.2; 1.14.18.2-RXN)
   enzyme: cytidine monophosphate-N-acetylneuraminate hydroxylase [Mus musculus], encoded by Cmah (Q61419) + Cyb5r3 (Q9DCN2); inhibited by o-phenanthroline; located in cytosol
7. D-mannopyranose + ATP => D-mannopyranose 6-phosphate + ADP + H+ (EC 2.7.1.7; MANNKIN-RXN)
   enzyme: ATP:D-mannose 6-phosphotransferase [Nicotiana tabacum], encoded by Hxk2 (Q6Q8A5); located in chloroplast stroma
   enzyme: mannokinase [Escherichia coli], encoded by mak (b0394); cofactors: Mg2+; inhibited by D-mannosamine (competitive); located in cytosol
   enzyme: hexokinase, gene not recorded (protein mannokinase)
   enzyme: ATP:D-mannose 6-phosphotransferase, gene not recorded (protein hexokinase); inhibited by β-D-glucose 6-phosphate (noncompetitive), ADP (competitive)
8. D-mannopyranose 6-phosphate + phosphoenolpyruvate + H2O => 3-deoxy-D-glycero-D-galacto-nononate 9-phosphate + phosphate (EC 2.5.1.132; RXN-9991)
   enzyme: 2-keto-3-deoxy-D-glycero-D-galacto-nononate-9-phosphate synthase, gene not recorded; activated by Mg2+, Ni2+, Co2+, Mn2+; inhibited by sodium chloride, EDTA
   enzyme: 2-keto-3-deoxy-D-glycero-D-galacto-nononate-9-phosphate synthase [Bacteroides thetaiotaomicron], encoded by BT1714 (Q8A711)
9. 3-deoxy-D-glycero-D-galacto-nononate 9-phosphate + H2O => 3-deoxy-D-glycero-D-galacto-non-2-ulopyranosonate + phosphate (EC 3.1.3.103; RXN-9992)
   enzyme: 2-keto-3-deoxy-D-glycero-D-galacto-nononate-9-phosphate phosphatase [Bacteroides thetaiotaomicron], encoded by BT1713 (BT_1713)
10. 3-deoxy-D-glycero-D-galacto-non-2-ulopyranosonate + CTP => CMP-3-deoxy-D-glycero-D-galacto-non-2-ulopyranosonate + diphosphate (EC 2.7.7.92; RXN-9993)
   enzyme: 2-keto-3-deoxy-D-glycero-D-galacto-nononate cytidylyltransferase [Bacteroides thetaiotaomicron], encoded by BT1715 (Q8A710)
   enzyme: 2-keto-3-deoxy-D-glycero-D-galacto-nononate cytidylyltransferase [Oncorhynchus mykiss], encoded by cmas (Q90WG6); located in nucleus
11. UDP-N-acetyl-α-D-glucosamine + acetyl-CoA => 4-O-acetyl-UDP-N-acetylglucosamine + coenzyme A (EC 2.3.1.-; RXN-15652)
   enzyme: UDP-N-acetyl-D-glucosamine O-acetyl transferase, gene not recorded
12. 4-O-acetyl-UDP-N-acetylglucosamine + H2O => 4-O-acetyl-N-acetylmannosamine + UDP + H+ (EC 3.2.1.-; RXN-15653)
   enzyme: 4-O-acetyl-UDP-N-acetylglucosamine 2-epimerase (hydrolyzing), gene not recorded
13. 4-O-acetyl-N-acetylmannosamine + phosphoenolpyruvate + H2O => N-acetyl-7-O-acetylneuraminate + phosphate (EC 2.5.1.-; RXN-15654)
   enzyme: 7-O-acetyl-N-acetylneuraminate synthase [Aliivibrio salmonicida], encoded by neuB1 (B6EHB9); cofactors: Mn2+, Co2+, Mg2+
14. N-acetyl-7-O-acetylneuraminate + CTP => CMP-N-acetyl-7-O-acetyl-β-neuraminate + diphosphate (EC 2.7.7.-; RXN-15655)
   enzyme: CMP-7-O-acetyl-N-acetylneuraminic acid synthase, gene not recorded
15. UDP-N-acetyl-α-D-glucosamine + H2O => N-acetyl-α-D-mannosamine + UDP + H+ (EC 3.2.1.183; RXN-9987)
   enzyme: UDP-N-acetylglucosamine 2-epimerase [Neisseria meningitidis], encoded by SiaA (Q79DN7)
   enzyme: UDP-N-acetylglucosamine 2-epimerase [Rattus norvegicus], encoded by Gne (O35826); inhibited by 2',3'-dialdehydo-UDP-α-D-N-acetylglucosamine, CMP-N-acetyl-β-neuraminate (allosteric)
   enzyme: UDP-N-acetylglucosamine 2-epimerase [Escherichia coli K1], encoded by neuC (Q47400)

Genes (21): nanK, Gne, Nans, NANS, NANP, Nanp, neuB, siaC, Cmas, neuA, Cmah, Cyb5r3, Hxk2, mak, BT1714, BT1713, BT1715, cmas, neuB1, SiaA, neuC
